Complex: NCOR-SIN3-HDAC-HESX1 complex
Species: Homo sapiens
Database: CORUM
Description: HESX1 recruits the N-Cor-SIN3-HDAC complex to specific promoters during pituitary organogenesis.
Functions: DNA binding; nucleus; DNA topological change; protein deacetylation; Notch signaling pathway; pituitary gland development; negative regulation of DNA-templated transcription; chromosome organization
Purification: anti tag coimmunoprecipitation
Reference: PMID 11731482

Subunits (6):
- HDAC1 (histone deacetylase 1): Histone deacetylase 1
- HDAC2 (histone deacetylase 2): Histone deacetylase 2
- HESX1 (HESX homeobox 1): Homeobox expressed in ES cells 1
- NCOR2 (nuclear receptor corepressor 2): Nuclear receptor corepressor 2
- SIN3A (SIN3 transcription regulator family member A): Paired amphipathic helix protein Sin3a
- SIN3B (SIN3 transcription regulator family member B): Paired amphipathic helix protein Sin3b
